Curated chemical-gene interactions, Comparative Toxicogenomics Database
Organism: Poeciliopsis lucida

The compound results in increased expression of mRNA:
- ABCC2, ABCC3, ABCC4 (PMID 22580103)

The compound results in increased activity of protein:
- ABCB1 (PMID 22580103)

Compound: Potassium Dichromate (MeSH D011192)
